One subsystem of OptFlux repository model iMH805_775, a genome-scale metabolic model of Saccharomyces cerevisiae: 20 reactions.

reaction | equation | compartment | EC | gene rule | PMID
2-aceto-2-hydroxybutanoate synthase, mitochondrial | 2-Oxobutanoate + H+ + Pyruvate ⇌ (S)-2-Aceto-2-hydroxybutanoate + CO2 | mitochondrion | 2.2.1.6 | - | 8972574
ketol-acid reductoisomerase (2-Aceto-2-hydroxybutanoate), mitochondrial | (S)-2-Aceto-2-hydroxybutanoate + H+ + NADPH ⇌ (R)-2,3-Dihydroxy-3-methylpentanoate + NADP+ | mitochondrion | 1.1.1.86 | - | 3027658
dihydroxy-acid dehydratase (2,3-dihydroxy-3-methylpentanoate), mitochondrial | (R)-2,3-Dihydroxy-3-methylpentanoate ⇌ (S)-3-Methyl-2-oxopentanoate + H2O | mitochondrion | 4.2.1.9 | - | 14576278
isoleucine transaminase, mitochondrial | 2-Oxoglutarate + L-Isoleucine ⇌ (S)-3-Methyl-2-oxopentanoate + L-Glutamate | mitochondrion | 2.6.1.42 | - | 8798704
leucine transaminase, mitochondrial | 2-Oxoglutarate + L-Leucine ⇌ 4-Methyl-2-oxopentanoate + L-Glutamate | mitochondrion | 2.6.1.42 | - | 8798704
2-oxo-4-methyl-3-carboxypentanoate decarboxylation | 3-Carboxy-4-methyl-2-oxopentanoate + H+ ⇌ 4-Methyl-2-oxopentanoate + CO2 | mitochondrion | 2.6.1.42 | - | -
valine transaminase, mitochondiral | 2-Oxoglutarate + L-Valine ⇌ 3-Methyl-2-oxobutanoate + L-Glutamate | mitochondrion | 2.6.1.42 | - | 9748245
dihydroxy-acid dehydratase (2,3-dihydroxy-3-methylbutanoate), mitochondrial | (R)-2,3-Dihydroxy-3-methylbutanoate ⇌ 3-Methyl-2-oxobutanoate + H2O | mitochondrion | 4.2.1.9 | - | 14576278
2-isopropylmalate synthase, mitochondrial | 3-Methyl-2-oxobutanoate + Acetyl-CoA + H2O ⇌ 3-Carboxy-3-hydroxy-4-methylpentanoate + CoA + H+ | mitochondrion | 2.3.3.13 | - | 6090272
acetolactate synthase, mitochondrial | H+ + 2 Pyruvate ⇌ (S)-2-Acetolactate + CO2 | mitochondrion | 2.2.1.6 | - | 8972574
acetohydroxy acid isomeroreductase, mitochondrial | (S)-2-Acetolactate + H+ + NADPH ⇌ (R)-2,3-Dihydroxy-3-methylbutanoate + NADP+ | mitochondrion | 1.1.1.86 | - | 8972574
isoleucine transaminase | 2-Oxoglutarate + L-Isoleucine ⇌ (S)-3-Methyl-2-oxopentanoate + L-Glutamate | cytoplasm | 2.6.1.42 | - | 8798704
leucine transaminase | 2-Oxoglutarate + L-Leucine ⇌ 4-Methyl-2-oxopentanoate + L-Glutamate | cytoplasm | 2.6.1.42 | - | 9748245
valine transaminase | 2-Oxoglutarate + L-Valine ⇌ 3-Methyl-2-oxobutanoate + L-Glutamate | cytoplasm | 2.6.1.42 | - | 9748245
2-isopropylmalate synthase | 3-Methyl-2-oxobutanoate + Acetyl-CoA + H2O ⇌ 3-Carboxy-3-hydroxy-4-methylpentanoate + CoA + H+ | cytoplasm | 2.3.3.13 | - | 6090272
2-isopropylmalate hydratase | 2-Isopropylmaleate + H2O ⇌ 3-Carboxy-3-hydroxy-4-methylpentanoate | cytoplasm | 4.2.1.33 | - | 3071717
2-isopropylmalate synthase | 3-Methyl-2-oxobutanoate + Acetyl-CoA + H2O ⇌ 3-Carboxy-3-hydroxy-4-methylpentanoate + CoA + H+ | cytoplasm | 2.3.3.13 | - | 6090272
2-Oxo-4-methyl-3-carboxypentanoate decarboxylation | 3-Carboxy-4-methyl-2-oxopentanoate + H+ ⇌ 4-Methyl-2-oxopentanoate + CO2 | cytoplasm | 2.6.1.42 | - | -
3-isopropylmalate dehydrogenase | 3-Carboxy-2-hydroxy-4-methylpentanoate + NAD+ ⇌ 3-Carboxy-4-methyl-2-oxopentanoate + H+ + NADH | cytoplasm | 1.1.1.85 | - | 6297759
3-isopropylmalate dehydratase | 3-Carboxy-2-hydroxy-4-methylpentanoate ⇌ 2-Isopropylmaleate + H2O | cytoplasm | 4.2.1.33 | - | 3071717

Subsystem: Valine, Leucine, and Isoleucine Metabolism